Signaling by extracellular domain mutants of KIT

Organism: Homo sapiens
Source: Reactome R-HSA-9680187

Parent pathway: Signaling by KIT in disease

Many of the described KIT mutations are located in the fifth Ig-like domain, encoded by exon 8 and 9. The fifth Ig-like domain of KIT plays a critical role in stabilizing the receptor dimers formed upon SCF binding, allowing these mutations to support constitutive activation of the receptor (Yuzawa et al, 2007; reviewed in Lennartsson and Ronnstrand, 2012)
References, PMID: 17662946, 23073628

Steps in order:

(1) Ligand-independent dimerization of KIT extracellular domain mutants
Kit mutations in exon 8 and 9 affect the fifth Ig-like domain of the extracellular region, which is known to play an important role in dimer stabilization. Mutations in this region support ligand-independent dimerization of the receptor, leading to constitutive activation (Bodemer et al, 2010; Cammenga et al, 2005; Yuzawa et al, 2007; reviewed in Lennartsson and Roonstrand, 2012; Corless et al, 2011 ).
Inputs: 2 extracellular domain mutants of KIT
Outputs: extracellular domain mutant dimers of KIT
Location: plasma membrane
Where:
  extracellular domain mutants of KIT = any of KIT A502_Y503dup, KIT C443Y, KIT K509I, KIT S476I, KIT T417_D419delinsY, KIT D419A, KIT C443S, KIT D419G, KIT D419H, KIT D419N, KIT S476N, KIT D419del, KIT N505_F508dup, KIT S501_A502dup
  KIT A502_Y503dup: with Insertion of residues 502 to 503 at 504 from UniProt:P10721 KIT
  KIT T417_D419delinsY: with Replacement of residues 417 to 419 by Y
  KIT D419del: with Deletion of residues 419 to 419
  KIT N505_F508dup: with Insertion of residues 505 to 508 at 509 from UniProt:P10721 KIT
  KIT S501_A502dup: with Insertion of residues 501 to 502 at 503 from UniProt:P10721 KIT
  extracellular domain mutant dimers of KIT = any of KIT A502_Y503dup dimer, KIT C443Y dimer, KIT D419A dimer, KIT K509I dimer, KIT S476I dimer, KIT T417-D419delinsY dimer, KIT C443S dimer, KIT D419G dimer, KIT D419H dimer, KIT D419N dimer, KIT D419del dimer, KIT N505_F508dup dimer, KIT S476N dimer, KIT S501_A502dup dimer
  KIT A502_Y503dup dimer = complex of 2 KIT A502_Y503dup
  KIT C443Y dimer = complex of 2 KIT C443Y
  KIT D419A dimer = complex of 2 KIT D419A
  KIT K509I dimer = complex of 2 KIT K509I
  KIT S476I dimer = complex of 2 KIT S476I
  KIT T417-D419delinsY dimer = complex of 2 KIT T417_D419delinsY
  KIT C443S dimer = complex of 2 KIT C443S
  KIT D419G dimer = complex of 2 KIT D419G
  KIT D419H dimer = complex of 2 KIT D419H
  KIT D419N dimer = complex of 2 KIT D419N
  KIT D419del dimer = complex of 2 KIT D419del
  KIT N505_F508dup dimer = complex of 2 KIT N505_F508dup
  KIT S476N dimer = complex of 2 KIT S476N
  KIT S501_A502dup dimer = complex of 2 KIT S501_A502dup
References, PMID: 22089421, 17662946, 23073628, 16081693, 19865100
Followed by: step 2

(2) Phosphorylation of extracellular domain KIT mutants
Mutations occurring in the fifth Ig-like extracellular domain of KIT (encoded by exon 8 and 9) are insertions, deletions and duplications affecting codons 502-504 (reviewed in Lennartsson and Roonstrand, 2012; Corless et al, 2011). These variants support ligand-independent autophosphorylation and activation of the receptor dimers (Bodemer et al, 2010; Cammenga et al, 2005).
Inputs: 14 ATP [cytosol] + extracellular domain mutant dimers of KIT [plasma membrane]
Outputs: 14 ADP [cytosol] + p7Y-extracellular domain mutants of KIT [plasma membrane]
Enzyme or catalyst: extracellular domain mutant dimers of KIT [plasma membrane], protein tyrosine kinase activity (EC 2.7.10.2)
Where:
  p7Y-extracellular domain mutants of KIT = any of p7Y-KIT A502_Y503dup dimer, p7Y-KIT C443Y dimer, p7Y-KIT D419A dimer, p7Y-KIT K509I dimer, p7Y-KIT S476I dimer, p7Y-KIT T417-D419delinsY dimer, p7Y-KIT C443S dimer, p7Y-KIT D419G dimer, p7Y-KIT D419H dimer, p7Y-KIT D419N dimer, p7Y-KIT D419del dimer, p7Y-KIT N505_F508dup dimer, p7Y-KIT S476N dimer, p7Y-KIT S501_A502dup dimer
  p7Y-KIT A502_Y503dup dimer = complex of 2 p-7Y-KIT A502_Y503dup
  p-7Y-KIT A502_Y503dup: with Insertion of residues 502 to 503 at 504 from UniProt:P10721 KIT, O4'-phospho-L-tyrosine at 568, O4'-phospho-L-tyrosine at 570, O4'-phospho-L-tyrosine at 703, O4'-phospho-L-tyrosine at 721, O4'-phospho-L-tyrosine at 730, O4'-phospho-L-tyrosine at 823, O4'-phospho-L-tyrosine at 936
  p7Y-KIT C443Y dimer = complex of 2 p7Y-KIT C443Y
  p7Y-KIT C443Y: with O4'-phospho-L-tyrosine at 568, O4'-phospho-L-tyrosine at 570, O4'-phospho-L-tyrosine at 703, O4'-phospho-L-tyrosine at 721, O4'-phospho-L-tyrosine at 730, O4'-phospho-L-tyrosine at 823, O4'-phospho-L-tyrosine at 936
  p7Y-KIT D419A dimer = complex of 2 p7Y-KIT D419A
  p7Y-KIT D419A: with O4'-phospho-L-tyrosine at 568, O4'-phospho-L-tyrosine at 570, O4'-phospho-L-tyrosine at 703, O4'-phospho-L-tyrosine at 721, O4'-phospho-L-tyrosine at 730, O4'-phospho-L-tyrosine at 823, O4'-phospho-L-tyrosine at 936
  p7Y-KIT K509I dimer = complex of 2 p7Y-KIT K509I
  p7Y-KIT K509I: with O4'-phospho-L-tyrosine at 568, O4'-phospho-L-tyrosine at 570, O4'-phospho-L-tyrosine at 703, O4'-phospho-L-tyrosine at 721, O4'-phospho-L-tyrosine at 730, O4'-phospho-L-tyrosine at 823, O4'-phospho-L-tyrosine at 936
  p7Y-KIT S476I dimer = complex of 2 p7Y-KIT S476I
  p7Y-KIT S476I: with O4'-phospho-L-tyrosine at 568, O4'-phospho-L-tyrosine at 570, O4'-phospho-L-tyrosine at 703, O4'-phospho-L-tyrosine at 721, O4'-phospho-L-tyrosine at 730, O4'-phospho-L-tyrosine at 823, O4'-phospho-L-tyrosine at 936
  p7Y-KIT T417-D419delinsY dimer = complex of 2 p-7Y-KIT T417_D419delinsY
  p-7Y-KIT T417_D419delinsY: with Replacement of residues 417 to 419 by Y, O4'-phospho-L-tyrosine at 568, O4'-phospho-L-tyrosine at 570, O4'-phospho-L-tyrosine at 703, O4'-phospho-L-tyrosine at 721, O4'-phospho-L-tyrosine at 730, O4'-phospho-L-tyrosine at 823, O4'-phospho-L-tyrosine at 936
  p7Y-KIT C443S dimer = complex of 2 p7Y-KIT C443S
  p7Y-KIT C443S: with O4'-phospho-L-tyrosine at 568, O4'-phospho-L-tyrosine at 570, O4'-phospho-L-tyrosine at 703, O4'-phospho-L-tyrosine at 721, O4'-phospho-L-tyrosine at 730, O4'-phospho-L-tyrosine at 823, O4'-phospho-L-tyrosine at 936
  p7Y-KIT D419G dimer = complex of 2 p7Y-KIT D419G
  p7Y-KIT D419G: with O4'-phospho-L-tyrosine at 568, O4'-phospho-L-tyrosine at 570, O4'-phospho-L-tyrosine at 703, O4'-phospho-L-tyrosine at 721, O4'-phospho-L-tyrosine at 730, O4'-phospho-L-tyrosine at 823, O4'-phospho-L-tyrosine at 936
  p7Y-KIT D419H dimer = complex of 2 p7Y-KIT D419H
  p7Y-KIT D419H: with O4'-phospho-L-tyrosine at 568, O4'-phospho-L-tyrosine at 570, O4'-phospho-L-tyrosine at 703, O4'-phospho-L-tyrosine at 721, O4'-phospho-L-tyrosine at 730, O4'-phospho-L-tyrosine at 823, O4'-phospho-L-tyrosine at 936
  p7Y-KIT D419N dimer = complex of 2 p7Y-KIT D419N
  p7Y-KIT D419N: with O4'-phospho-L-tyrosine at 568, O4'-phospho-L-tyrosine at 570, O4'-phospho-L-tyrosine at 703, O4'-phospho-L-tyrosine at 721, O4'-phospho-L-tyrosine at 730, O4'-phospho-L-tyrosine at 823, O4'-phospho-L-tyrosine at 936
  p7Y-KIT D419del dimer = complex of 2 p7Y-KIT D419del
  p7Y-KIT D419del: with Deletion of residues 419 to 419, O4'-phospho-L-tyrosine at 568, O4'-phospho-L-tyrosine at 570, O4'-phospho-L-tyrosine at 703, O4'-phospho-L-tyrosine at 721, O4'-phospho-L-tyrosine at 730, O4'-phospho-L-tyrosine at 823, O4'-phospho-L-tyrosine at 936
  p7Y-KIT N505_F508dup dimer = complex of 2 p-7Y-KIT N505_F508dup
  p-7Y-KIT N505_F508dup: with Insertion of residues 505 to 508 at 509 from UniProt:P10721 KIT, O4'-phospho-L-tyrosine at 568, O4'-phospho-L-tyrosine at 570, O4'-phospho-L-tyrosine at 703, O4'-phospho-L-tyrosine at 721, O4'-phospho-L-tyrosine at 730, O4'-phospho-L-tyrosine at 823, O4'-phospho-L-tyrosine at 936
  p7Y-KIT S476N dimer = complex of 2 p7Y-KIT S476N
  p7Y-KIT S476N: with O4'-phospho-L-tyrosine at 568, O4'-phospho-L-tyrosine at 570, O4'-phospho-L-tyrosine at 703, O4'-phospho-L-tyrosine at 721, O4'-phospho-L-tyrosine at 730, O4'-phospho-L-tyrosine at 823, O4'-phospho-L-tyrosine at 936
  p7Y-KIT S501_A502dup dimer = complex of 2 p-7Y-KIT S501_A502dup
  p-7Y-KIT S501_A502dup: with Insertion of residues 501 to 502 at 503 from UniProt:P10721 KIT, O4'-phospho-L-tyrosine at 568, O4'-phospho-L-tyrosine at 570, O4'-phospho-L-tyrosine at 703, O4'-phospho-L-tyrosine at 721, O4'-phospho-L-tyrosine at 730, O4'-phospho-L-tyrosine at 823, O4'-phospho-L-tyrosine at 936
References, PMID: 22089421, 23073628, 16081693, 19865100

Participating genes (1): KIT